Ligand: Plxnb2
Organism: Mus musculus
Protein name: Plexin-B2

Receptors in cell-cell communication lists:
Sema4g (Semaphorin-4G): listed by Baccin 2020, OmniPath ligrecextra; most lists have ligand and receptor the other way round; membrane ligand; curators' verdict: not expressed
Met (Hepatocyte growth factor receptor): listed by NicheNet v1; predicted
Mst1r (Macrophage-stimulating protein receptor): listed by NicheNet v1; predicted
Ntrk1 (High affinity nerve growth factor receptor): listed by NicheNet v1; predicted
Ptch1 (Protein patched homolog 1): listed by NicheNet v1; predicted
Ptprk (Receptor-type tyrosine-protein phosphatase kappa): listed by NicheNet v1; predicted
Pvrig: listed by NicheNet v1; predicted
Sema4c (Semaphorin-4C): listed by Baccin 2020; most lists have ligand and receptor the other way round; membrane ligand; curators' verdict: correct; PMID 28467912